A biosynthetic gene cluster
Organism: Streptomyces sp. SHP22-7 (NCBI taxon 2315235)
Biosynthetic class: other; saccharide
Locus: QXMM01000010.1, positions 147231-181520
Annotation: completeness unknown, quality questionable.

Genes, in cluster order
- D3C59_17705: N-acetyltransferase
- D3C59_17710: IS1380 family transposase
- D3C59_17715 (RIH60554.1): NAD-dependent epimerase/dehydratase family protein. predicted role: biosynthetic, additional
- D3C59_17720 (RIH60555.1): NAD-dependent epimerase/dehydratase family protein. predicted role: biosynthetic, additional; domains RmlD_sub_bind, Polysacc_synt_2
- D3C59_17725 (RIH60556.1): hypothetical protein. predicted role: biosynthetic; domain order PCP
- D3C59_17730 (RIH60639.1): serine hydroxymethyltransferase. EC 2.1.2.1
- D3C59_17735 (RIH60557.1): hypothetical protein. domain order PKS_AT
- D3C59_17740: MFS transporter. predicted role: transport
- D3C59_17745 (RIH60558.1): TetR family transcriptional regulator. predicted role: regulatory
- D3C59_17750: ABC transporter ATP-binding protein. predicted role: transport
- rfbH (D3C59_17755): lipopolysaccharide biosynthesis protein RfbH. predicted role: biosynthetic, additional; domains DegT_DnrJ_EryC1
- pabB (D3C59_17760, RIH60559.1): aminodeoxychorismate synthase component I. predicted role: biosynthetic, additional; EC 2.6.1.85
- D3C59_17765 (RIH60560.1): hypothetical protein. predicted role: biosynthetic, additional; domains AMP-binding
- D3C59_17770: hypothetical protein. predicted role: biosynthetic, additional; domain order AMP-binding
- D3C59_17775 (RIH60561.1): NAD(P)-dependent oxidoreductase. predicted role: biosynthetic, additional; domains RmlD_sub_bind
- D3C59_17780 (RIH60562.1): hypothetical protein
- D3C59_17785 (RIH60563.1): hypothetical protein
- D3C59_17790 (RIH60564.1): hypothetical protein
- D3C59_17795 (RIH60640.1): methyltransferase domain-containing protein. predicted role: biosynthetic, additional
- D3C59_17800 (RIH60565.1): glycosyltransferase family 1 protein. predicted role: biosynthetic, additional; domains Glycos_transf_1
- D3C59_17805 (RIH60566.1): GNAT family N-acetyltransferase
- D3C59_17810 (RIH60641.1): hypothetical protein. predicted role: biosynthetic, additional; domains NTP_transf_3
- D3C59_17815 (RIH60567.1): gfo/Idh/MocA family oxidoreductase. predicted role: biosynthetic, additional
- D3C59_17820 (RIH60568.1): hypothetical protein
- D3C59_17825: hypothetical protein
- D3C59_17830 (RIH60569.1): hypothetical protein. predicted role: biosynthetic, additional; domains DegT_DnrJ_EryC1
- D3C59_17835: aminotransferase. domain order Aminotran_4
- D3C59_17840: monooxygenase
- D3C59_17845: IS5/IS1182 family transposase
- D3C59_17850 (RIH60570.1): serine/threonine-protein phosphatase. predicted role: other
- D3C59_17855 (RIH60571.1): hypothetical protein
- D3C59_17860: ATP-binding protein
- D3C59_17865: ANTAR domain-containing protein
- D3C59_17870: LLM class flavin-dependent oxidoreductase

References: PMID 35263115, doi:10.1021/acs.jnatprod.1c01051

This cluster makes cytosaminomycin F, cytosaminomycin G, streptcytosine P, plicacetin and 4 more (MIBiG BGC0002652).

Compounds
- cytosaminomycin F
- cytosaminomycin G
- streptcytosine P: bioactivity: antibacterial, antifungal, cytotoxic
- plicacetin: bioactivity: antibacterial, cytotoxic, antifungal
- 40551-F
- 12F-plicacetin
- streptcytosine D: bioactivity: antibacterial, cytotoxic, antifungal
- streptcytosine E: bioactivity: antibacterial, cytotoxic, antifungal